tert-Butylhydroperoxide
Mammalia, Comparative Toxicogenomics Database, MeSH D020122

Effects on cell and tissue processes:
- tert-Butylhydroperoxide affects calcium-mediated signaling, in Cells, Cultured (PMID 10486581)
- tert-Butylhydroperoxide results in increased membrane lipid catabolic process, in Cells, Cultured (PMID 10486581)
